succinate fermentation to butanoate

8 reactions in ModelSEED biochemistry, ordered through shared intermediates.

1. 4-Hydroxybutanoate:NAD+ oxidoreductase (rxn01201): NAD + 4-Hydroxybutanoate <=> NADH + H+ + 4-Oxobutanoate. EC 1.1.1.61, 1.2.1.16; dG'0 -1.4 +/- 0.8 kcal/mol (openTECR)
2. succinate-semialdehyde:NADP+ oxidoreductase (CoA-acylating) (rxn16140): NADPH + H+ + Succinyl-CoA <=> NADP + CoA + 4-Oxobutanoate. EC 1.2.1.76; dG'0 2.0 +/- 0.7 kcal/mol (eQuilibrator)
3. short-chain acyl-coenzyme A dehydrogenase (rxn19247): Butyryl-CoA + ETF-Oxidized <=> Crotonyl-CoA + ETF-Reduced. EC 1.3.8.1
4. unnamed reaction (rxn43573): 4-Hydroxybutyryl-CoA <=> H2O + Crotonyl-CoA. EC 4.2.1.120; dG'0 -1.7 +/- 0.6 kcal/mol (eQuilibrator)
5. Butanoyl-CoA:acetate CoA-transferase (rxn00875): Acetate + Butyryl-CoA <=> Acetyl-CoA + Butyrate. EC 2.8.3.8; dG'0 1.5 +/- 1.5 kcal/mol (dGPredictor)
6. acetyl-CoA: 4-hydroxybutanoate CoA transferase (rxn03641): Acetyl-CoA + 4-Hydroxybutanoate <=> Acetate + 4-Hydroxybutyryl-CoA. EC 2.8.3.-; dG'0 -1.5 +/- 1.5 kcal/mol (dGPredictor)
7. 4-hydroxybutanoyl-CoA hydro-lyase (rxn03642): 4-Hydroxybutyryl-CoA <=> H2O + 3-Butenoyl-CoA. EC 4.2.1.120; dG'0 0.7 +/- 0.5 kcal/mol (eQuilibrator)
8. RXN-8807.c (rxn25164): Acetyl-CoA + Succinate <=> Acetate + Succinyl-CoA. EC 2.8.3.18; dG'0 -1.5 +/- 1.5 kcal/mol (dGPredictor)

Classes: Fermentation to Butanoate; Fermentation to Short-Chain Fatty Acids; ; Generation of Precursor Metabolite and Energy; Degradation/Utilization/Assimilation

Contains: acetate formation from acetyl-CoA (succinate)